ZBTB46
Type: protein
Organism: Homo sapiens
Identifier: Q86UZ6
Protein name: Zinc finger and BTB domain-containing protein 46

Targets:
- ZBTB46 up-regulates Neuroendocrine cell differentiation (phenotype) (indirect). PMID 30312731
- ZBTB46 increases the expression of LIF by transcriptional regulation. PMID 30962287
- ZBTB46 increases the expression of PCK1 by transcriptional regulation. PMID 30962287
- ZBTB46 increases the expression of PTGS1 by transcriptional regulation. PMID 30312731